Operon: liaI to liaR operon
Species: Bacillus subtilis 168
Database: SubtiWiki

Genes in order:
1. liaI (BSU_33130): membrane anchor for LiaH
2. liaH (BSU_33120): accessory subunit of the TatAY-TatCY protein secretion complex
3. liaG (BSU_33110): unknown
4. liaF (BSU_33100): negative effector of LiaS
5. liaS (BSU_33090): two-component sensor kinase
6. liaR (BSU_33080): two-component response regulator

Activated by: liaR
Sigma factor: sigA
